Regulator: SCH 23390
Type: chemical
Organism: Homo sapiens
Identifier: CHEBI:73297

Targets:
1. SCH 23390 (chemical) down-regulates the activity of DRD2 by chemical inhibition. PMID 8301582